grhl3 (ZFIN:ZDB-GENE-030131-9854)
Organism: Danio rerio
Type: Gene Ontology causal activity model

Annotated activities:
- grhl3 has chromatin binding [PMID 24915580]
- grhl3 acts causally upstream of or within neural tube closure [PMID 29242584]
- grhl3 acts causally upstream of or within cellular response to xenobiotic stimulus [PMID 18618001]
- grhl3 acts causally upstream of or within epiboly [PMID 28886269]
- grhl3 acts causally upstream of or within epidermis development [PMID 29242584]
- grhl3 acts causally upstream of or within embryonic viscerocranium morphogenesis [PMID 24915580]
- grhl3 acts causally upstream of or within midbrain-hindbrain boundary development [PMID 29242584]
- grhl3 acts causally upstream of or within face morphogenesis [PMID 24915580]
- grhl3 has sequence-specific DNA binding [PMID 24915580]